Compound: Oxetanocin A
KEGG compound C22953
Also called: [(2S,3R,4R)-4-(6-Aminopurin-9-yl)-3-(hydroxymethyl)oxetan-2-yl]methanol

Reactions:
* 4'-Phosphooxetanocin A + H2O <=> Oxetanocin A + Orthophosphate (R13364, EC 3.1.3.112)
